# (GlcNAc)6 (Man)3
KEGG glycan G00330

[Properties]
* Mass: 1723.6
* Composition: (GlcNAc)6 (Man)3

[Cross-references]
* CCSD
* :
* 1706
* 2864
* 6365
* 6366
* 6375
* 6376
* 6377
* 19067
* 20602
* 22603
* 28857
* 30893
* 33544
* 33545
* 38511
* 44535
* 44720
* GlyTouCan:
* G45256SO
* JCGGDB:
* JCGG-STR008006
